Organism: Homo sapiens

Subunits
ATP-dependent RNA helicase DDX1 (DDX1, UniProt Q92499), EC 3.6.4.13. Acts as an ATP-dependent RNA helicase, able to unwind both RNA-RNA and RNA-DNA duplexes. Possesses 5' single-stranded RNA overhang nuclease activity. Possesses ATPase activity on various RNA, but not DNA polynucleotides. May play a role in RNA clearance at DNA double-strand breaks (DSBs), thereby facilitating the template-guided repair of transcriptionally active regions of the genome. Together with RELA, acts as a coactivator to enhance NF-kappa-B-mediated transcriptional activation. Acts as a positive transcriptional regulator of cyclin CCND2 expression. Binds to the cyclin CCND2 promoter region. Associates with chromatin at the NF-kappa-B promoter region via association with RELA. Binds to poly(A) RNA. May be involved in 3'-end cleavage and polyadenylation of pre-mRNAs. Required for HIV-1 Rev function as well as for HIV-1 replication. Binds to the RRE sequence of HIV-1 mRNAs.
Probable ATP-dependent RNA helicase DDX17 (DDX17, UniProt Q92841), EC 3.6.4.13. RNA-dependent ATPase activity. Involved in transcriptional regulation. Transcriptional coactivator for estrogen receptor ESR1. Increases ESR1 AF-1 domain-mediated transactivation. Synergizes with DDX5 and SRA1 RNA to activate MYOD1 transcriptional activity and probably involved in skeletal muscle differentiation. Required for zinc-finger antiviral protein ZC3HAV1-mediated mRNA degradation.
ATP-dependent RNA helicase DDX3X (DDX3X, UniProt O00571), EC 3.6.4.13. Multifunctional ATP-dependent RNA helicase. The ATPase activity can be stimulated by various ribo- and deoxynucleic acids indicative for a relaxed substrate specificity. In vitro can unwind partially double stranded DNA with a preference for 5'-single stranded DNA overhangs. Is involved in several steps of gene expression, such as transcription, mRNA maturation, mRNA export and translation. However, the exact mechanisms are not known and some functions may be specific for a subset of mRNAs. Involved in transcriptional regulation. Can enhance transcription from the CDKN1A/WAF1 promoter in a SP1-dependent manner. Found associated with the E-cadherin promoter and can down-regulate transcription from the promoter. Involved in regulation of translation initiation. Proposed to be involved in positive regulation of translation such as of cyclin E1/CCNE1 mRNA and specifically of mRNAs containing complex secondary structures in their 5'UTRs; these functions seem to require RNA helicase activity. Specifically promotes translation of a subset of viral and cellular mRNAs carrying a 5'proximal stem-loop structure in their 5'UTRs and cooperates with the eIF4F complex. Proposed to act prior to 43S ribosomal scanning and to locally destabilize these RNA structures to allow recognition of the mRNA cap or loading onto the 40S subunit. After association with 40S ribosomal subunits seems to be involved in the functional assembly of 80S ribosomes; the function seems to cover translation of mRNAs with structured and non-structured 5'UTRs and is independent of RNA helicase activity. Also proposed to inhibit cap-dependent translation by competetive interaction with EIF4E which can block the EIF4E:EIF4G complex formation. Proposed to be involved in stress response and stress granule assembly; the function is independent of RNA helicase activity and seems to involve association with EIF4E. May be involved in nuclear export of specific mRNAs but not in bulk mRNA export via interactions with XPO1 and NXF1. Also associates with polyadenylated mRNAs independently of NXF1. Associates with spliced mRNAs in an exon junction complex (EJC)-dependent manner and seems not to be directly involved in splicing. May be involved in nuclear mRNA export by association with DDX5 and regulating its nuclear location. Involved in innate immune signaling promoting the production of type I interferon (IFN-alpha and IFN-beta); proposed to act as viral RNA sensor, signaling intermediate and transcriptional coactivator. Involved in TBK1 and IKBKE-dependent IRF3 activation leading to IFN-beta induction. Also found associated with IFN-beta promoters; the function is independent of IRF3. Can bind to viral RNAs and via association with MAVS/IPS1 and DDX58/RIG-I is thought to induce signaling in early stages of infection. Involved in regulation of apoptosis. May be required for activation of the intrinsic but inhibit activation of the extrinsic apoptotic pathway. Acts as an antiapoptotic protein through association with GSK3A/B and BIRC2 in an apoptosis antagonizing signaling complex; activation of death receptors promotes caspase-dependent cleavage of BIRC2 and DDX3X and relieves the inhibition. May be involved in mitotic chromosome segregation. Appears to be a prime target for viral manipulations. Hepatitis B virus (HBV) polymerase and possibly vaccinia virus (VACV) protein K7 inhibit IFN-beta induction probably by dissociating DDX3X from TBK1 or IKBKE. Is involved in hepatitis C virus (HCV) replication; the function may involve the association with HCV core protein. HCV core protein inhibits the IPS1-dependent function in viral RNA sensing and may switch the function from a INF-beta inducing to a HCV replication mode. Involved in HIV-1 replication. Acts as a cofactor for XPO1-mediated nuclear export of incompletely spliced HIV-1 Rev RNAs.
Probable ATP-dependent RNA helicase DDX5 (DDX5, UniProt P17844), EC 3.6.4.13. Involved in the alternative regulation of pre-mRNA splicing; its RNA helicase activity is necessary for increasing tau exon 10 inclusion and occurs in a RBM4-dependent manner. Binds to the tau pre-mRNA in the stem-loop region downstream of exon 10. The rate of ATP hydrolysis is highly stimulated by single-stranded RNA. Involved in transcriptional regulation; the function is independent of the RNA helicase activity. Transcriptional coactivator for estrogen receptor ESR1 and androgen receptor AR. Increases ESR1 AF-1 domain-mediated transactivation and ESR1 AF-1 and AF-2 domains transcriptional synergistic activity. Synergizes with DDX17 and SRA1 RNA to activate MYOD1 transcriptional activity and involved in skeletal muscle differentiation. Transcriptional coactivator for p53/TP53 and involved in p53/TP53 transcriptional response to DNA damage and p53/TP53-dependent apoptosis. Transcriptional coactivator for RUNX2 and involved in regulation of osteoblast differentiation. Acts as transcriptional repressor in a promoter-specicic manner; the function probbaly involves association with histone deacetylases, such as HDAC1.
Microprocessor complex subunit DGCR8 (DGCR8, UniProt Q8WYQ5). Component of the microprocessor complex that acts as a RNA- and heme-binding protein that is involved in the initial step of microRNA (miRNA) biogenesis. Component of the microprocessor complex that is required to process primary miRNA transcripts (pri-miRNAs) to release precursor miRNA (pre-miRNA) in the nucleus. Within the microprocessor complex, DGCR8 function as a molecular anchor necessary for the recognition of pri-miRNA at dsRNA-ssRNA junction and directs DROSHA to cleave 11 bp away form the junction to release hairpin-shaped pre-miRNAs that are subsequently cut by the cytoplasmic DICER to generate mature miRNAs. The heme-bound DGCR8 dimer binds pri-miRNAs as a cooperative trimer (of dimers) and is active in triggering pri-miRNA cleavage, whereas the heme-free DGCR8 monomer binds pri-miRNAs as a dimer and is much less active. Both double-stranded and single-stranded regions of a pri-miRNA are required for its binding. Involved in the silencing of embryonic stem cells self-renewal.
Putative pre-mRNA-splicing factor ATP-dependent RNA helicase DHX15 (DHX15, UniProt O43143), EC 3.6.4.13. Pre-mRNA processing factor involved in disassembly of spliceosomes after the release of mature mRNA (By similarity).
RNA-binding protein EWS (EWSR1, UniProt Q01844). Might normally function as a repressor. EWS-fusion- proteins (EFPS) may play a role in the tumorigenic process. They may disturb gene expression by mimicking, or interfering with the normal function of CTD-POLII within the transcription initiation complex. They may also contribute to an aberrant activation of the fusion protein target genes
RNA-binding protein FUS (FUS, UniProt P35637). Binds both single-stranded and double-stranded DNA and promotes ATP-independent annealing of complementary single-stranded DNAs and D-loop formation in superhelical double-stranded DNA. May play a role in maintenance of genomic integrity.
Heterogeneous nuclear ribonucleoprotein H (HNRNPH1, UniProt P31943). This protein is a component of the heterogeneous nuclear ribonucleoprotein (hnRNP) complexes which provide the substrate for the processing events that pre-mRNAs undergo before becoming functional, translatable mRNAs in the cytoplasm. Mediates pre-mRNA alternative splicing regulation. Inhibits, together with CUGBP1, insulin receptor (IR) pre-mRNA exon 11 inclusion in myoblast. Binds to the IR RNA. Binds poly(RG).
Heterogeneous nuclear ribonucleoprotein M (HNRNPM, UniProt P52272). Pre-mRNA binding protein in vivo, binds avidly to poly(G) and poly(U) RNA homopolymers in vitro. Involved in splicing. Acts as a receptor for carcinoembryonic antigen in Kupffer cells, may initiate a series of signaling events leading to tyrosine phosphorylation of proteins and induction of IL-1 alpha, IL-6, IL-10 and tumor necrosis factor alpha cytokines.
Heterogeneous nuclear ribonucleoprotein U (HNRNPU, UniProt Q00839). Component of the CRD-mediated complex that promotes MYC mRNA stabilization. Binds to pre-mRNA. Has high affinity for scaffold-attached region (SAR) DNA. Binds to double- and single-stranded DNA and RNA. Plays a role in the circadian regulation of the core clock component ARNTL/BMAL1 transcription (By similarity).
Heterogeneous nuclear ribonucleoprotein U-like protein 1 (HNRNPUL1, UniProt Q9BUJ2). Acts as a basic transcriptional regulator. Represses basic transcription driven by several virus and cellular promoters. When associated with BRD7, activates transcription of glucocorticoid-responsive promoter in the absence of ligand-stimulation. Plays also a role in mRNA processing and transport. Binds avidly to poly(G) and poly(C) RNA homopolymers in vitro.
Heterogeneous nuclear ribonucleoprotein D-like (HNRNPDL, UniProt O14979). Acts as a transcriptional regulator. Promotes transcription repression. Promotes transcription activation in differentiated myotubes (By similarity). Binds to double- and single-stranded DNA sequences. Binds to the transcription suppressor CATR sequence of the COX5B promoter (By similarity). Binds with high affinity to RNA molecules that contain AU-rich elements (AREs) found within the 3'-UTR of many proto-oncogenes and cytokine mRNAs. Binds both to nuclear and cytoplasmic poly(A) mRNAs. Binds to poly(G) and poly(A), but not to poly(U) or poly(C) RNA homopolymers. Binds to the 5'-ACUAGC-3' RNA consensus sequence.
Interleukin enhancer-binding factor 2 (ILF2, UniProt Q12905). Appears to function predominantly as a heterodimeric complex with ILF3. This complex may regulate transcription of the IL2 gene during T-cell activation. It can also promote the formation of stable DNA-dependent protein kinase holoenzyme complexes on DNA. Essential for the efficient reshuttling of ILF3 (isoform 1 and isoform 2) into the nucleus.
Interleukin enhancer-binding factor 3 (ILF3, UniProt Q12906). May facilitate double-stranded RNA-regulated gene expression at the level of post-transcription. Can act as a translation inhibitory protein which binds to coding sequences of acid beta-glucosidase (GCase) and other mRNAs and functions at the initiation phase of GCase mRNA translation, probably by inhibiting its binding to polysomes. Can regulate protein arginine N-methyltransferase 1 activity. May regulate transcription of the IL2 gene during T-cell activation. Can promote the formation of stable DNA-dependent protein kinase holoenzyme complexes on DNA. The phosphorylated form at Thr-188 and Thr-315, in concert with EIF2AK2/PKR can inhibit vesicular stomatitis virus (VSV) replication (By similarity).
RNA-binding protein Raly (RALY, UniProt Q9UKM9). Probable-RNA binding protein. Could be a heterogeneous nuclear ribonucleoprotein (hnRNP). May be involved in pre-mRNA splicing (By similarity).
Ribonuclease 3 (DROSHA, UniProt Q9NRR4), EC 3.1.26.3. Ribonuclease III double-stranded (ds) RNA-specific endoribonuclease that is involved in the initial step of microRNA (miRNA) biogenesis. Component of the microprocessor complex that is required to process primary miRNA transcripts (pri-miRNAs) to release precursor miRNA (pre-miRNA) in the nucleus. Within the microprocessor complex, DROSHA cleaves the 3' and 5' strands of a stem-loop in pri-miRNAs (processing center 11 bp from the dsRNA-ssRNA junction) to release hairpin-shaped pre-miRNAs that are subsequently cut by the cytoplasmic DICER to generate mature miRNAs. Involved also in pre-rRNA processing. Cleaves double-strand RNA and does not cleave single-strand RNA. Involved in the formation of GW bodies.
Serine/threonine-protein kinase SRPK1 (SRPK1, UniProt Q96SB4), EC 2.7.11.1. Plays a central role in the regulatory network for splicing, controlling the intranuclear distribution of splicing factors in interphase cells and the reorganization of nuclear speckles during mitosis. Hyperphosphorylates RS domain-containing proteins such as SFRS1 and SFRS2 on serine residues during metaphase but at lower levels during interphase. Locks onto SFRS1 to form a stable complex and processively phosphorylates the RS domain. Appears to mediate HBV core protein phosphorylation which is a prerequisite for pregenomic RNA encapsidation into viral capsids
TATA-binding protein-associated factor 2N (TAF15, UniProt Q92804). RNA and ssDNA-binding protein that may play specific roles during transcription initiation at distinct promoters. Can enter the preinitiation complex together with the RNA polymerase II (Pol II).
TAR DNA-binding protein 43 (TARDBP, UniProt Q13148). DNA and RNA-binding protein which regulates transcription and splicing. Involved in the regulation of CFTR splicing. It promotes CFTR exon 9 skipping by binding to the UG repeated motifs in the polymorphic region near the 3'-splice site of this exon. The resulting aberrant splicing is associated with pathological features typical of cystic fibrosis. May also be involved in microRNA biogenesis, apoptosis and cell division. Can repress HIV-1 transcription by binding to the HIV-1 long terminal repeat. Stabilizes the low molecular weight neurofilament (NFL) mRNA through a direct interaction with the 3' UTR.

Enzyme or complex: Large Drosha complex